Type: protein
Organism: Homo sapiens

Targets:
- [this protein] up-regulates the activity of JNK (protein family) by phosphorylation. PMID 11062067, PMID 21561061, PMID 8974401
- [this protein] up-regulates the activity of JUN by phosphorylation. PMID 10527909
- [this protein] up-regulates the activity of [this protein] by phosphorylation at Thr261, Ser257. PMID 9162092
- [this protein] up-regulates MAPK10 by phosphorylation at Thr221, Tyr223. PMID 11062067, PMID 17761173, PMID 10715136, PMID 11242034, PMID 15911620, PMID 8974401
- [this protein] up-regulates the activity of MAPK10 by phosphorylation at Tyr223. PMID 10715136
- [this protein] up-regulates the activity of MAPK13 by phosphorylation at Thr180, Tyr182. PMID 10066767
- [this protein] up-regulates the activity of MAPK14 by phosphorylation at Thr180. PMID 7839144, PMID 7535770
- [this protein] up-regulates the activity of MAPK8 by phosphorylation at Tyr185, Thr183. PMID 11062067, PMID 9724739
- [this protein] up-regulates MAPK9 by phosphorylation at Tyr185, Thr183. PMID 22730327, PMID 17761173
- [this protein] up-regulates the activity of p38 (protein family) by phosphorylation. PMID 7839144
- [this protein] down-regulates RXRA by phosphorylation at Tyr249. PMID 10938283

Regulator: MAP2K4
Identifier: P45985
Protein name: Dual specificity mitogen-activated protein kinase kinase 4